Fpr-rs4 (MGI:MGI:1278317)
GO-CAM causal activity model. Organism: Mus musculus.

Annotated activities:
- Fpr-rs4 has N-formyl peptide receptor activity [direct assay: PMID 22859307]